A biosynthetic gene cluster
Organism: Methylobacillus sp. 12S (NCBI taxon 94001)
Biosynthetic class: saccharide
Locus: AB062506.2
Annotation: completeness unknown, quality questionable.

Genes, in cluster order
- ORF4 (BAC55130.1): ORF4. predicted role: biosynthetic, additional
- ORF3 (BAC55131.1): ORF3
- epsC (BAC41338.1): EpsC
- epsB (BAC41337.1): glucosyltransferase EpsB. predicted role: biosynthetic, additional; domains Bac_transf
- epsA (BAC41336.1): transcription regulator like protein EpsA. predicted role: regulatory
- epsK (BAC55132.1): EpsK
- epsL (BAC55133.1): EpsL
- epsD (BAC55134.1): EpsD
- epsE (BAC55135.1): EpsE. predicted role: transport; domains Poly_export
- epsF (BAC55136.1): EpsF. predicted role: biosynthetic, additional
- epsG (BAC55137.1): EpsG. predicted role: biosynthetic, additional
- epsH (BAC55138.1): EpsH
- epsI (BAC55139.1): EpsI
- epsJ (BAC55140.1): EpsJ. predicted role: biosynthetic, additional; domains Glycos_transf_2
- epsM (BAC55141.1): EpsM. predicted role: biosynthetic, additional; domains Wzy_C
- epsN (BAC55142.1): EpsN. predicted role: biosynthetic, additional; domains Glycos_transf_1
- epsO (BAC55143.1): EpsO. predicted role: biosynthetic, additional; domains Glycos_transf_2
- epsP (BAC55144.1): EpsP
- epsQ (BAC55145.1): GDP-mannose pyrophosphorylase EpsQ. predicted role: biosynthetic, additional; domains NTP_transf_3, MannoseP_isomer
- epsR (BAC55146.1): EpsR. predicted role: biosynthetic, additional; domains Glycos_transf_1
- epsS (BAC55147.1): UDP-glucose 4-epimerase EpsS. predicted role: biosynthetic, additional; domain order NAD_binding_4
- epsT (BAC55148.1): UDP-glucose pyrophosphorylase EpsT. predicted role: biosynthetic, additional
- epsU (BAC55149.1): EpsU
- ORF23 (BAC55150.1): ORF23

References: PMID 12624205

This cluster makes exopolysaccharide (MIBiG BGC0000761).

Compounds
- exopolysaccharide: bioactivity: cell envelope (protective layer)